fosamine
Homo sapiens, Comparative Toxicogenomics Database, MeSH C019397

Effects on cell and tissue processes:
- [sodium arsenite affects carboxylic acid metabolic process] which results in decreased abundance of fosamine, in Hep G2 Cells (PMID 38734222)
